# Succinate dehydrogenase complex II, mitochondrial
Organism: Mus musculus
Source: CORUM 5.0

Subunits:
1. Sdha
2. Sdhb
3. Sdhc
4. Sdhd